Regulon: Glycine regulon
Species: Ralstonia eutropha H16
Database: RegPrecise 3
Biological process: Glycine metabolism
Effector: Glycine
Regulator family: RF00504
Regulog: Glycine - Ralstonia
Regulator type: RNA regulatory element
Size: 5 genes in 2 operons
Method: comparative genomics reconstruction; positions are relative to the first gene's start codon

Regulated operons:
- dadA. Element: CAATGTGATGCAGGG... at -275 (score 53.6); GTCAGTGCACTCTGA... at -176 (score 35.8). Genes: dadA (H16_B0508): D-amino acid dehydrogenase small subunit (EC 1.4.99.1).
- gcvT-gcvH-gcvP-sdaA. Element: GCATCCGACCGGGAG... at -332 (score 46); TGCCGAACTCTGGAG... at -223 (score 37.5). Genes: gcvT (H16_A3619): Aminomethyltransferase (glycine cleavage system T protein) (EC 2.1.2.10); gcvH (H16_A3620): Glycine cleavage system H protein; gcvP (H16_A3621): Glycine dehydrogenase [decarboxylating] (glycine cleavage system P protein) (EC 1.4.4.2); sdaA (H16_A3622): L-serine dehydratase (EC 4.3.1.17).
